Source: MetaCyc pathway diagram

Processes:
1. his + pyruvate => ala + imidazole-pyruvate
   catalysed by: phenylalanine transaminase / histidine-pyruvate aminotransferase (needs or is activated by PLP)
2. NADH + imidazole-pyruvate + H+ => NAD+ + imidazole-lactate
   catalysed by: lactate dehydrogenase / imidazole-lactate dehydrogenase

This is the pathway L-histidine degradation V

Identifier: PWY-5031
